ZBTB42
Organism: Homo sapiens
Identifier: B2RXF5
Protein name: Zinc finger and BTB domain-containing protein 42

Regulation collected from pathway and interaction resources:
- STAT6 (Signal transducer and activator of transcription 6) regulates transcription of ZBTB42 [PAZAR; PMID 21828071]
- Binding partners, no direction known: CTBP2 [HINT, HuRI; PMID 33961781]

Intercellular roles and location: intracellular